guw (ZFIN:ZDB-GENE-070117-2101)
GO-CAM causal activity model. Organism: Danio rerio.

Annotated activities:
- ZDB-GENE-070117-2101 acts causally upstream of or within ventricular system development [mutant phenotype: PMID 9007242]
- ZDB-GENE-070117-2101 acts causally upstream of or within central nervous system maturation [mutant phenotype: PMID 9007242]